A KEGG ortholog group

Pathways
  Photosynthesis - antenna proteins (map00196)
  Metabolic pathways (map01100)

Functional classification
  KEGG Orthology (KO) > Brite Hierarchies > Protein families: metabolism > Photosynthesis proteins
  Photosynthesis proteins > Antenna proteins > Phycobilisome - Cyanobacteria, Red alga [OT] > Phycoerythrin (PE)

This ortholog is bilin biosynthesis protein.
KEGG ortholog K05384
Symbol: cpeU, mpeU
